Cyanoamino acid metabolism in Candidatus Midichloria mitochondrii
Subsystem of Lesiczka2024 - Genome-scale Metabolic Model Midichloria mitochondrii (BioModels MODEL2404170001), a genome-scale metabolic model of Candidatus Midichloria mitochondrii. It holds 2 reactions and 2 genes.
The model assigns no subsystems; reactions are grouped by the KEGG pathway of their KEGG reaction, so a group may be only a fragment of its pathway.

- L-Asparagine + H2O -> L-Aspartate + Ammonium in the cytosol. L-asparaginase (EC 3.5.1.1, 3.5.1.38, 3.5.5.4), encoded by Ir9_Mm_00155. Rhea 21016, 21017; KEGG R00485; MetaNetX MNXR96056.
- L-Serine + 5,6,7,8-Tetrahydrofolate <-> Glycine + H2O + 5,10-Methylenetetrahydrofolate in the cytosol. Glycine hydroxymethyltransferase, reversible (EC 2.1.2.1), encoded by Ir9_Mm_00364. Rhea 15481, 15482; KEGG R00945; MetaNetX MNXR100142.

Genes: Ir9_Mm_00155, Ir9_Mm_00364